MNXR107681: 4-hydroxyphenylacetonitrile,[reduced NADPH-hemoprotein reductase]:oxygen oxidoreductase

Reaction: 4-hydroxyphenylacetonitrile (MNXM3751) + [Reduced NADPH---hemoprotein reductase] (MNXM728239) + O2 (MNXM735438) = [Oxidized NADPH---hemoprotein reductase] (MNXM729103) + (S)-4-hydroxymandelonitrile (MNXM768) + H2O (WATER)
Not balanced or not checked.
Compounds:
- 4-hydroxyphenylacetonitrile (MNXM3751; chebi:16667), C8H7NO, charge 0, SMILES N#CCC1=CC=C(O)C=C1
- [Reduced NADPH---hemoprotein reductase] (MNXM728239; keggC:C03024)
- O2 (MNXM735438; chebi:15379), O2, charge 0, SMILES O=O
- [Oxidized NADPH---hemoprotein reductase] (MNXM729103; keggC:C03161)
- (S)-4-hydroxymandelonitrile (MNXM768; chebi:16660), C8H7NO2, charge 0, SMILES N#C[C@@H](O)C1=CC=C(O)C=C1
- H2O (WATER; mnx:WATER), H2O, charge 0, SMILES [H]O[H]
EC numbers: 1.14.14.37 (4-hydroxyphenylacetaldehyde oxime monooxygenase)

The same reaction in each source database:
- KEGG R02708 (4-hydroxyphenylacetonitrile,[reduced NADPH-hemoprotein reductase]:oxygen oxidoreductase): 4-Hydroxyphenylacetonitrile + Oxygen + [Reduced NADPH---hemoprotein reductase] <=> (S)-4-Hydroxymandelonitrile + [Oxidized NADPH---hemoprotein reductase] + H2O
